Halogenated Diphenyl Ethers
Larus delawarensis, Comparative Toxicogenomics Database, MeSH D055768

Effects on cell and tissue processes:
- [Flame Retardants results in increased response to toxic substance] which results in increased abundance of Halogenated Diphenyl Ethers, in Liver (PMID 30103139)
- [Hydrocarbons, Halogenated results in increased response to toxic substance] which results in increased abundance of Halogenated Diphenyl Ethers, in Liver (PMID 30103139)
